Reaction: [Reduced NADPH---hemoprotein reductase] + (2S)-flavanone + O2 = [Oxidized NADPH---hemoprotein reductase] + 3'-hydroxyflavanone + H2O
Not balanced or not checked.
Compounds:
- [Reduced NADPH---hemoprotein reductase] (MNXM728239; keggC:C03024)
- (2S)-flavanone (MNXM730001; chebi:15606), C15H12O2, charge 0, SMILES O=C1C[C@@H](C2=CC=CC=C2)OC2=C1C=CC=C2
- O2 (MNXM735438; chebi:15379), O2, charge 0, SMILES O=O
- [Oxidized NADPH---hemoprotein reductase] (MNXM729103; keggC:C03161)
- 3'-hydroxyflavanone (MNXM736021; chebi:48022), C15H12O3, charge 0, SMILES O=C1CC(C2=CC=CC(O)=C2)OC2=CC=CC=C12
- H2O (WATER; mnx:WATER), H2O, charge 0, SMILES [H]O[H]

The same reaction in each source database:
- KEGG: Flavanone + [Reduced NADPH---hemoprotein reductase] + Oxygen <=> 3'-Hydroxyflavanone + [Oxidized NADPH---hemoprotein reductase] + H2O

Names: flavanone,[reduced NADPH---hemoprotein reductase]:oxygen oxidoreductase (3'-hydroxylating); flavonoid 3',5'-hydroxylase
EC numbers: 1.14.14.81 (flavonoid 3',5'-hydroxylase)
Source identifiers: KEGG R07369
MetaNetX MNXR149889
